Organism: Shigella boydii serotype 4 (strain Sb227)

Sub-pathway: ppGpp from GTP
Step 2 of 2: Guanosine-5'-triphosphate,3'-diphosphate pyrophosphatase, gene gppA (SBO_3789), UniProt Q31UK6, EC 3.6.1.40
  guanosine 3'-diphosphate 5'-triphosphate + H2O = guanosine 3',5'-bis(diphosphate) + phosphate + H(+) [RHEA:13073]
  Function: Catalyzes the conversion of pppGpp to ppGpp. Guanosine pentaphosphate (pppGpp) is a cytoplasmic signaling molecule which together with ppGpp controls the 'stringent response', an adaptive process that allows bacteria to respond to amino acid starvation, resulting in the coordinated regulation of numerous cellular activities.
  Evidence for the pathway: by sequence model

Pathway: ppGpp biosynthesis (purine metabolism) in Shigella boydii serotype 4 (strain Sb227).
